Methimazole
Oryctolagus cuniculus, Comparative Toxicogenomics Database, MeSH D008713

Interactions in context:
- FMO2 protein results in increased metabolism of Methimazole (PMID 6439199)
